Pathway figure: Model for JMJD2B silencing on tumour suppression through DNA damage
Paper: Jumonji domain-containing protein 2B silencing induces DNA damage response via STAT3 pathway in colorectal cancer. L Chen, et al. Br J Cancer. 2014 Feb 18;110(4):1014-1026. PMC3929886, F8
Text mining of the figure suggests these Homo sapiens genes: STAT3, ATM, ATR
Text mining of the figure suggests these Mus musculus genes: Stat3, Atm, Atr

Caption: Model for JMJD2B silencing on tumour suppression through DNA damage. JMJD2B silencing induced DNA damage through ATM, ATR pathway, and regulating DNA damage repair genes, which is in a STAT3-dependent manner. Enhanced DNA damage resulted in cell cycle arrest, apoptosis and senescence, and suppressing tumour progression.
